# mitochondrial protein MSS2
KEGG ortholog K17798
Symbol: MSS2

Functional classification
  KEGG Orthology (KO) > Brite Hierarchies > Protein families: genetic information processing > Mitochondrial biogenesis
  Mitochondrial biogenesis > Mitochondrial protein import machinery > Inner mambrane > Other inner membrane factors

Genes in model organisms
  Saccharomyces cerevisiae (budding yeast): MSS2

References
  Saracco SA and Fox TD. Cox18p is required for export of the mitochondrially encoded Saccharomyces cerevisiae Cox2p C-tail and interacts with Pnt1p and Mss2p in the inner membrane. Mol Biol Cell 13:1122-31 (2002) doi:10.1091/mbc.01-12-0580
  Broadley SA et al. Peripheral mitochondrial inner membrane protein, Mss2p, required for export of the mitochondrially coded Cox2p C tail in Saccharomyces cerevisiae. Mol Cell Biol 21:7663-72 (2001) doi:10.1128/MCB.21.22.7663-7672.2001
